Reaction: Gibberellin A14 aldehyde <-> Gibberellin A14 (SABIO-RK)
Pathways: Biosynthesis of secondary metabolites; Diterpenoid biosynthesis; Metabolic pathways
KEGG Reaction: R06339